Malate synthase G (glcB, PA0482); also called MSG

Organism: Pseudomonas aeruginosa PAO1
Location: Cytoplasm
General function: Involved in catalytic activity
Specific function: Accounts for almost the entire malate-synthesizing activity in cells metabolizing glyoxylate

Metabolites
Acetyl-CoA; Coenzyme A; Glyoxylic acid; Hydrogen ion; L-Malic acid; Water

Gene Ontology
Function: catalytic activity; malate synthase activity; transferase activity; transferase activity, transferring acyl groups; transferase activity, transferring acyl groups, acyl groups converted into alkyl on transfer
Process: carbohydrate metabolic process; cellular carbohydrate metabolic process; glyoxylate cycle; metabolic process; primary metabolic process